Kinetic measurements of one enzymatic reaction
Sus scrofa: formimidoyltetrahydrofolate cyclodeaminase (EC 4.3.1.4).
  forward direction; rate law Michaelis-Menten; pH 6.7, 25 °C; Km(NH4+) 0.0018 M, Vmax 0.0006667 mol s^-1 g^-1, concentration(5-Formiminotetrahydrofolate) 9e-05 M, concentration(NH4+) 0 to 0.025 M
  forward direction; rate law Michaelis-Menten; pH 7.2, 25 °C; concentration(K+) 0.05 M, Km(5-Formiminotetrahydrofolate) 2.6e-05 M, Vmax 1.867e-07 M s^-1, concentration(5-Formiminotetrahydrofolate) 0 to 0.00015 M
  forward direction; rate law Michaelis-Menten; pH 7.2, 25 °C; concentration(5-Formiminotetrahydrofolate) 0 to 0.00015 M, Km(5-Formiminotetrahydrofolate) 0.000175 M, Vmax 8e-08 M s^-1
Sus scrofa: formimidoyltetrahydrofolate cyclodeaminase (EC 4.3.1.4), FTCD (P53603). Source: The enzymatic formation of formiminotetrahydrofolic acid, 5,10-methenyltetrahydrofolic acid, and 10-formyltetrahydrofolic acid in the metabolism of formiminoglutamic acid (PMID 13672973).
  forward direction; tissue liver; activated by K+; rate law Michaelis-Menten; pH 6.7, 25 °C; concentration(5-Formiminotetrahydrofolate) 9e-05 M, Km(K+) 0.0013 M, concentration(K+) 0 to 0.025 M, Vmax 0.0002667 mol s^-1 g^-1
  forward direction; tissue liver; activated by K+; inhibited by Aminopterin; concentration(5-Formiminotetrahydrofolate) 0.01 M, IC50(Aminopterin) 0.0005 M, concentration(K+) 0.01 M

Reaction: 5-Formiminotetrahydrofolate <-> NH3 + 5,10-Methenyltetrahydrofolate (SABIO-RK)